Curated chemical-gene interactions, Comparative Toxicogenomics Database (part 2 of 2)
Organism: Mus musculus

- the compound promotes the reaction [Biomarkers metabolite binds to KLF17 gene] (PMID 31084621)
- the compound promotes the reaction [Biomarkers metabolite binds to KRT8 gene] (PMID 31084621)
- the compound promotes the reaction [Biomarkers metabolite binds to LAMA5 gene] (PMID 31084621)
- the compound promotes the reaction [Biomarkers metabolite binds to LRFN5 gene] (PMID 31084621)
- the compound promotes the reaction [Biomarkers metabolite binds to LRP11 gene] (PMID 31084621)
- Fulvestrant inhibits the reaction [the compound results in increased expression of LTF mRNA] (PMID 9607801)
- the compound promotes the reaction [Biomarkers metabolite binds to MAP1B gene] (PMID 31084621)
- the compound promotes the reaction [Biomarkers metabolite binds to METTL18 gene] (PMID 31084621)
- [the compound co-treated with Carbon Tetrachloride] results in increased expression of MMP2 mRNA (PMID 26853152)
- the compound promotes the reaction [Biomarkers metabolite binds to MNDA gene] (PMID 31084621)
- the compound promotes the reaction [Biomarkers metabolite binds to MORF4L1 gene] (PMID 31084621)
- the compound promotes the reaction [Biomarkers metabolite binds to MRGPRB5 gene] (PMID 31084621)
- the compound promotes the reaction [Biomarkers metabolite binds to MRGPRX1 gene] (PMID 31084621)
- the compound promotes the reaction [Biomarkers metabolite binds to MRPS24 gene] (PMID 31084621)
- the compound promotes the reaction [Biomarkers metabolite binds to MRPS27 gene] (PMID 31084621)
- the compound promotes the reaction [Biomarkers metabolite binds to MRTO4 gene] (PMID 31084621)
- the compound promotes the reaction [Biomarkers metabolite binds to MX2 gene] (PMID 31084621)
- the compound promotes the reaction [Biomarkers metabolite binds to MYB gene] (PMID 31084621)
- the compound promotes the reaction [Biomarkers metabolite binds to NAV3 gene] (PMID 31084621)
- the compound promotes the reaction [Biomarkers metabolite binds to NDUFA6 gene] (PMID 31084621)
- the compound inhibits the reaction [Lipopolysaccharides results in increased activity of NFKB1 protein] (PMID 17015962)
- the compound promotes the reaction [Biomarkers metabolite binds to NID1 gene] (PMID 31084621)
- the compound promotes the reaction [Biomarkers metabolite binds to NKAIN3 gene] (PMID 31084621)
- the compound promotes the reaction [Biomarkers metabolite binds to NKX6-1 gene] (PMID 31084621)
- the compound promotes the reaction [Biomarkers metabolite binds to OR1AA2 gene] (PMID 31084621)
- the compound promotes the reaction [Biomarkers metabolite binds to OR4A78 gene] (PMID 31084621)
- the compound promotes the reaction [Biomarkers metabolite binds to OR4A79 gene] (PMID 31084621)
- the compound promotes the reaction [Biomarkers metabolite binds to OR4K15B gene] (PMID 31084621)
- the compound promotes the reaction [Biomarkers metabolite binds to OR4K15C gene] (PMID 31084621)
- Fulvestrant affects the reaction [the compound results in increased expression of PGR mRNA] (PMID 9607801)
- the compound inhibits the reaction [Biomarkers metabolite binds to PHF6 gene] (PMID 31084621)
- the compound promotes the reaction [Biomarkers metabolite binds to PIANP gene] (PMID 31084621)
- the compound promotes the reaction [Biomarkers metabolite binds to PIK3C3 gene] (PMID 31084621)
- the compound promotes the reaction [Biomarkers metabolite binds to PRDM13 gene] (PMID 31084621)
- Calcium inhibits the reaction [the compound results in increased activity of PRKCB protein] (PMID 1724372)
- Phosphatidylserines promotes the reaction [the compound results in increased activity of PRKCB protein] (PMID 1724372)
- the compound promotes the reaction [Biomarkers metabolite binds to PTX3 gene] (PMID 31084621)
- the compound promotes the reaction [Biomarkers metabolite binds to RAP2A gene] (PMID 31084621)
- the compound inhibits the reaction [Biomarkers metabolite binds to REX2 gene] (PMID 31084621)
- the compound promotes the reaction [Biomarkers metabolite binds to RFWD2 gene] (PMID 31084621)
- the compound promotes the reaction [Biomarkers metabolite binds to RNASET2A gene] (PMID 31084621)
- the compound promotes the reaction [Biomarkers metabolite binds to RNASET2B gene] (PMID 31084621)
- the compound promotes the reaction [Biomarkers metabolite binds to RNF225 gene] (PMID 31084621)
- the compound promotes the reaction [Biomarkers metabolite binds to RPL5 gene] (PMID 31084621)
- the compound inhibits the reaction [Biomarkers metabolite binds to RPS5 gene] (PMID 31084621)
- the compound promotes the reaction [Biomarkers metabolite binds to RRAGD gene] (PMID 31084621)
- the compound promotes the reaction [Biomarkers metabolite binds to RSPH3A gene] (PMID 31084621)
- the compound promotes the reaction [Biomarkers metabolite binds to SAMD9L gene] (PMID 31084621)
- the compound promotes the reaction [Biomarkers metabolite binds to SASH1 gene] (PMID 31084621)
- the compound promotes the reaction [Biomarkers metabolite binds to SCAF4 gene] (PMID 31084621)
- the compound promotes the reaction [Biomarkers metabolite binds to SCAF8 gene] (PMID 31084621)
- the compound promotes the reaction [Biomarkers metabolite binds to SCGB2A2 gene] (PMID 31084621)
- the compound promotes the reaction [Biomarkers metabolite binds to SH2D1B1 gene] (PMID 31084621)
- the compound promotes the reaction [Biomarkers metabolite binds to SH2D1B2 gene] (PMID 31084621)
- the compound inhibits the reaction [Biomarkers metabolite binds to SLC2A2 gene] (PMID 31084621)
- the compound promotes the reaction [Biomarkers metabolite binds to SLFN5 gene] (PMID 31084621)
- the compound promotes the reaction [Biomarkers metabolite binds to SLFN8 gene] (PMID 31084621)
- the compound promotes the reaction [Biomarkers metabolite binds to SLFN9 gene] (PMID 31084621)
- the compound promotes the reaction [Biomarkers metabolite binds to SNX3 gene] (PMID 31084621)
- the compound promotes the reaction [Biomarkers metabolite binds to SPANXN4 gene] (PMID 31084621)
- the compound promotes the reaction [Biomarkers metabolite binds to STK26 gene] (PMID 31084621)
- the compound promotes the reaction [Biomarkers metabolite binds to STXBP3-PS gene] (PMID 31084621)
- the compound promotes the reaction [Biomarkers metabolite binds to SYT1 gene] (PMID 31084621)
- the compound promotes the reaction [Biomarkers metabolite binds to TAGAP1 gene] (PMID 31084621)
- the compound promotes the reaction [Biomarkers metabolite binds to TBC1D9 gene] (PMID 31084621)
- the compound promotes the reaction [Biomarkers metabolite binds to TBCE gene] (PMID 31084621)
- the compound promotes the reaction [Biomarkers metabolite binds to TEX264 gene] (PMID 31084621)
- [the compound co-treated with Carbon Tetrachloride] results in increased expression of TIMP1 mRNA (PMID 26853152)
- the compound inhibits the reaction [Biomarkers metabolite binds to TMEM181A gene] (PMID 31084621)
- the compound promotes the reaction [Biomarkers metabolite binds to TMEM181A gene] (PMID 31084621)
- the compound inhibits the reaction [Biomarkers metabolite binds to TMEM267 gene] (PMID 31084621)
- the compound promotes the reaction [Biomarkers metabolite binds to TMTC1 gene] (PMID 31084621)
- the compound promotes the reaction [Biomarkers metabolite binds to TNFRSF8 gene] (PMID 31084621)
- the compound promotes the reaction [Biomarkers metabolite binds to TSGA8 gene] (PMID 31084621)
- the compound inhibits the reaction [Biomarkers metabolite binds to TTBK1 gene] (PMID 31084621)
- the compound promotes the reaction [Biomarkers metabolite binds to TUBB3 gene] (PMID 31084621)
- the compound promotes the reaction [Biomarkers metabolite binds to TWSG1 gene] (PMID 31084621)
- the compound promotes the reaction [Biomarkers metabolite binds to UCP1 gene] (PMID 31084621)
- the compound promotes the reaction [Biomarkers metabolite binds to ULBP1 gene] (PMID 31084621)
- the compound promotes the reaction [Biomarkers metabolite binds to UST gene] (PMID 31084621)
- the compound promotes the reaction [Biomarkers metabolite binds to VEPH1 gene] (PMID 31084621)
- the compound promotes the reaction [Biomarkers metabolite binds to VMN2R29 gene] (PMID 31084621)
- the compound promotes the reaction [Biomarkers metabolite binds to VMN2R81 gene] (PMID 31084621)
- the compound promotes the reaction [Biomarkers metabolite binds to VMN2R82 gene] (PMID 31084621)
- the compound promotes the reaction [Biomarkers metabolite binds to YKT6 gene] (PMID 31084621)
- the compound promotes the reaction [Biomarkers metabolite binds to YPEL2 gene] (PMID 31084621)
- the compound promotes the reaction [Biomarkers metabolite binds to ZEB2 gene] (PMID 31084621)
- the compound promotes the reaction [Biomarkers metabolite binds to ZFP324 gene] (PMID 31084621)
- the compound promotes the reaction [Biomarkers metabolite binds to ZFP772 gene] (PMID 31084621)
- the compound promotes the reaction [Biomarkers metabolite binds to ZFP825 gene] (PMID 31084621)
- the compound inhibits the reaction [Biomarkers metabolite binds to ZFP839 gene] (PMID 31084621)
- the compound promotes the reaction [Biomarkers metabolite binds to ZFP960 gene] (PMID 31084621)
- the compound inhibits the reaction [Biomarkers metabolite binds to ZFP981 gene] (PMID 31084621)
- the compound inhibits the reaction [Biomarkers metabolite binds to ZFP991 gene] (PMID 31084621)
- the compound inhibits the reaction [Biomarkers metabolite binds to ZFP993 gene] (PMID 31084621)
- the compound promotes the reaction [Biomarkers metabolite binds to ZFP994 gene] (PMID 31084621)
- the compound inhibits the reaction [Biomarkers metabolite binds to ZSCAN22 gene] (PMID 31084621)

Effects on cell and tissue processes:
- the compound results in increased DNA modification, in Oocytes (PMID 31084621)
- [the compound results in increased DNA modification] which results in increased abundance of 8-hydroxyguanine, in Oocytes (PMID 31084621)
- the compound results in decreased double-strand break repair involved in meiotic recombination, in Ovary (PMID 31084621)
- the compound affects epigenetic regulation of gene expression, in Embryonic Germ Cells (PMID 29980752)
- the compound affects gene expression, in Embryo, Mammalian, Testis (PMID 29980752)
- [the compound affects gene expression] which results in decreased expression of NLRC5 mRNA, in Embryo, Mammalian, Testis (PMID 29980752)
- [the compound affects gene expression] which results in decreased expression of POU5F1 mRNA, in Embryo, Mammalian, Testis (PMID 29980752)
- [the compound affects gene expression] which results in decreased expression of PRDM1 mRNA, in Embryo, Mammalian, Testis (PMID 29980752)
- [the compound affects gene expression] which results in decreased expression of PRIM2 mRNA, in Embryo, Mammalian, Testis (PMID 29980752)
- [the compound affects gene expression] which results in decreased expression of SOX9 mRNA, in Embryo, Mammalian, Testis (PMID 29980752)
- [the compound affects gene expression] which results in decreased expression of TEX15 mRNA, in Embryo, Mammalian, Testis (PMID 29980752)
- [the compound affects gene expression] which results in decreased expression of TGIF1 mRNA, in Embryo, Mammalian, Testis (PMID 29980752)
- [the compound affects gene expression] which results in decreased expression of TNKS mRNA, in Embryo, Mammalian, Testis (PMID 29980752)
- [the compound affects gene expression] which results in decreased expression of ZFP57 mRNA, in Embryo, Mammalian, Testis (PMID 29980752)
- [the compound affects gene expression] which results in decreased expression of ZFR mRNA, in Embryo, Mammalian, Testis (PMID 29980752)
- [the compound results in increased ubiquitination of Biomarkers] which results in increased histone H2A monoubiquitination, in Oocytes (PMID 31084621)
- [the compound results in increased ubiquitination of Biomarkers] which results in increased histone H2A monoubiquitination, in Ovary, Stromal Cells, Sex Chromatin (PMID 31084621)
- the compound results in decreased histone H3-K27 trimethylation, in Prostate (PMID 33711761)
- the compound affects histone H3-K4 trimethylation, in Testis (PMID 29980752)
- the compound affects histone H3-K4 trimethylation, in Spermatozoa (PMID 33711761)
- the compound affects histone H3-K4 trimethylation, in Prostate (PMID 33711761)
- [the compound affects histone H3-K4 trimethylation] which binds to ADCY1 promoter, in Spermatozoa (PMID 33711761)
- [the compound affects histone H3-K4 trimethylation] which binds to CWC22 promoter, in Spermatozoa (PMID 33711761)
- [the compound affects histone H3-K4 trimethylation] which binds to CWC22 promoter, in Prostate (PMID 33711761)
- [the compound affects histone H3-K4 trimethylation] which binds to FGFR2 promoter, in Spermatozoa (PMID 33711761)
- [the compound affects histone H3-K4 trimethylation] which binds to FGFR2 promoter, in Prostate (PMID 33711761)
- [the compound affects histone H3-K4 trimethylation] which binds to FOXA1 promoter, in Prostate (PMID 33711761)
- [the compound affects histone H3-K4 trimethylation] which binds to GOLT1A promoter, in Prostate (PMID 33711761)
- [the compound affects histone H3-K4 trimethylation] which binds to GRIN2D promoter, in Spermatozoa (PMID 33711761)
- [the compound affects histone H3-K4 trimethylation] which binds to GRIN2D promoter, in Prostate (PMID 33711761)
- [the compound affects histone H3-K4 trimethylation] which binds to HOXA10 promoter, in Spermatozoa (PMID 33711761)
- [the compound affects histone H3-K4 trimethylation] which binds to HOXA10 promoter, in Prostate (PMID 33711761)
- [the compound affects histone H3-K4 trimethylation] which binds to HOXA11 promoter, in Spermatozoa (PMID 33711761)
- [the compound affects histone H3-K4 trimethylation] which binds to HOXA11 promoter, in Prostate (PMID 33711761)
- [the compound affects histone H3-K4 trimethylation] which binds to HOXA13 promoter, in Prostate (PMID 33711761)
- [the compound affects histone H3-K4 trimethylation] which binds to HOXA3 promoter, in Spermatozoa (PMID 33711761)
- [the compound affects histone H3-K4 trimethylation] which binds to HOXA7 promoter, in Spermatozoa (PMID 33711761)
- [the compound affects histone H3-K4 trimethylation] which binds to HOXA7 promoter, in Prostate (PMID 33711761)
- [the compound affects histone H3-K4 trimethylation] which binds to HOXA9 promoter, in Prostate (PMID 33711761)
- [the compound affects histone H3-K4 trimethylation] which binds to HOXD13 promoter, in Spermatozoa (PMID 33711761)
- [the compound affects histone H3-K4 trimethylation] which binds to IKZF3 promoter, in Prostate (PMID 33711761)
- [the compound affects histone H3-K4 trimethylation] which binds to KISS1 promoter, in Spermatozoa (PMID 33711761)
- [the compound affects histone H3-K4 trimethylation] which binds to KISS1 promoter, in Prostate (PMID 33711761)
- [the compound affects histone H3-K4 trimethylation] which binds to MRGPRA3 promoter, in Prostate (PMID 33711761)
- [the compound affects histone H3-K4 trimethylation] which binds to NKX3-1 promoter, in Spermatozoa (PMID 33711761)
- [the compound affects histone H3-K4 trimethylation] which binds to NKX3-1 promoter, in Prostate (PMID 33711761)
- [the compound affects histone H3-K4 trimethylation] which binds to PIGV promoter, in Spermatozoa (PMID 33711761)
- [the compound affects histone H3-K4 trimethylation] which binds to PTPRN2 promoter, in Spermatozoa (PMID 33711761)
- [the compound affects histone H3-K4 trimethylation] which binds to PTPRN2 promoter, in Prostate (PMID 33711761)
- [the compound affects histone H3-K4 trimethylation] which binds to SLC30A10 promoter, in Spermatozoa (PMID 33711761)
- [the compound affects histone H3-K4 trimethylation] which binds to SLC30A10 promoter, in Prostate (PMID 33711761)
- [the compound affects histone H3-K4 trimethylation] which binds to SOX9 promoter, in Prostate (PMID 33711761)
- [the compound affects histone H3-K4 trimethylation] which binds to STAT5A promoter, in Prostate (PMID 33711761)
- [the compound affects histone H3-K4 trimethylation] which binds to TMC8 promoter, in Prostate (PMID 33711761)
- [the compound affects histone H3-K4 trimethylation] which binds to TMOD4 promoter, in Prostate (PMID 33711761)
- [the compound affects histone H3-K4 trimethylation] which binds to TRPC6 promoter, in Spermatozoa (PMID 33711761)
- [the compound affects histone H3-K4 trimethylation] which binds to TRPC6 promoter, in Prostate (PMID 33711761)
- [the compound results in increased methylation of Biomarkers] which results in decreased histone H3-K4 trimethylation, in Oocytes (PMID 31084621)
- the compound results in decreased histone H4 acetylation, in Prostate (PMID 33711761)
- the compound affects histone H4-K5 acetylation, in Testis (PMID 29980752)
- the compound affects meiotic cell cycle, in Testis, Synaptonemal Complex (PMID 29980752)
- [the compound affects meiotic cell cycle] which affects regulation of meiotic chromosome separation, in Testis, Synaptonemal Complex (PMID 29980752)
- the compound affects meiotic DNA repair synthesis, in Testis (PMID 29980752)
- [the compound results in decreased acetylation of Biomarkers] which results in increased negative regulation of histone H4 acetylation, in Oocytes (PMID 31084621)
- the compound results in increased negative regulation of multicellular organism growth, in Body Regions (PMID 31084621)
- the compound results in increased negative regulation of organ growth, in Ovary (PMID 31084621)
- the compound results in increased negative regulation of ovarian follicle development, in Ovarian Follicle (PMID 31084621)
- the compound results in increased ovarian follicle atresia, in Ovarian Follicle (PMID 31084621)
- [the compound results in increased methylation of Biomarkers] which results in increased positive regulation of histone H3-K27 trimethylation, in Ovary, Stromal Cells (PMID 31084621)
- [the compound results in increased methylation of Biomarkers] which results in increased positive regulation of histone H3-K27 trimethylation, in Oocytes (PMID 31084621)
- the compound affects Sertoli cell development, in Testis (PMID 29980752)
- the compound affects spermatogenesis, in Testis, Spermatogonia (PMID 29980752)
- the compound affects spermatogenesis, in Epididymis, Spermatozoa (PMID 29980752)

Compound: Chlordecone (MeSH D007631)
